Pathway figure: Substance P/neurokinin-1 receptor (SP/NK-1R) system regulates several cell signaling pathways involved in cancer progression
Paper: Neurokinin-1 Receptor Antagonists against Hepatoblastoma. Miguel Muñoz, et al. Cancers (Basel). 2019 Sep;11(9):1258. PMC6770178, F1
Automatic matches of the figure's words to Homo sapiens gene names (unchecked): APC, MTOR, GSK3B, CTNNB1, PDK1, RHO, LGR5

Caption: The substance P/neurokinin-1 receptor (SP/NK-1R) system regulates several cell signaling pathways involved in cancer progression. These pathways are the following: (a) Antiapoptotic signaling pathway (PI3K/Akt/mTOR); (b) cell proliferation signaling pathway (PKC, MAPKs, ERK); (c) cell migration signaling pathway (Rho-ROCK-pMLC); (d) Wnt signaling pathway (β-catenin, c-myc, cyclin D1); (e) AC-cAMP-PKA phosphorylation signaling pathway, and (f) the Warburg effect (GSK-3β). APC: Adenomatous polyposis coli; Dvl: Dishevelled; Fzd: Frizzled receptor; PCP: Planar cell polarity pathway; PDK-1: Phosphoinositide-dependent kinase-1; pMLC: Myosin light-chain kinase; TCF/LEF: Transcription factor/lymphoid enhancer-binding factor.
